Reaction: 2 reduced [NADPH--hemoprotein reductase] + ent-isokaurene + 2 O2 = 2 oxidized [NADPH--hemoprotein reductase] + ent-isokaurene-2beta,3beta-diol + 2 H2O
Not balanced or not checked.
Compounds:
- reduced [NADPH--hemoprotein reductase] (MNXM1090405; rheaG:11964)
- ent-isokaurene (MNXM2822; chebi:50783), C20H32, charge 0, SMILES CC1=C[C@@]23CC[C@@H]4C(C)(C)CCC[C@@]4(C)[C@@H]2CC[C@@H]1C3
- O2 (MNXM735438; chebi:15379), O2, charge 0, SMILES O=O
- oxidized [NADPH--hemoprotein reductase] (MNXM1090406; rheaG:11965)
- ent-isokaurene-2beta,3beta-diol (MNXM746153; chebi:140275), C20H32O2, charge 0, SMILES CC1=C[C@@]23CC[C@@H]4C(C)(C)[C@H](O)[C@H](O)C[C@@]4(C)[C@@H]2CC[C@@H]1C3
- H2O (WATER; mnx:WATER), H2O, charge 0, SMILES [H]O[H]

The same reaction in each source database:
- Rhea: ent-isokaurene + 2 reduced [NADPH--hemoprotein reductase] + 2 O2 = ent-isokaurene-2beta,3beta-diol + 2 oxidized [NADPH--hemoprotein reductase] + 2 H2O + 2 H(+)

Names: ent-isokaurene C2/C3-hydroxylase
EC numbers: 1.14.14.76 (ent-isokaurene C2/C3-hydroxylase)
Source identifiers: Rhea 56336
MetaNetX MNXR170694
